3q27.2
Organism: Homo sapiens
Source: CancerGeneCensus, chr band

Members (3):
ETV5, IGF2BP2, MAP3K13